Organism: Arabidopsis thaliana (Mouse-ear cress)

Sub-pathway: UDP from UMP (UMPK route)
Step 1 of 1: Uridylate kinase PUMPKIN, chloroplastic, gene PUMPKIN (At3g18680), UniProt Q9LSA9, EC 2.7.4.22
  UMP + ATP => UDP + ADP [RHEA:24400] PMID:30409856
  Location: Plastid, chloroplast stroma
  Function: Catalyzes the reversible phosphorylation of UMP to UDP (PubMed:30409856). Required for specific post-transcriptional processes of many plastid transcripts (e.g. PSI (PsaA, PsaF), PSII (D1, CP43, CP47), Cytochrome b(6)f (Cytb(6)), ATP synthase (AtpC), LHCs (LHCa3, LHCb2), and NDH (NdhH)), thus being essential for retaining photosynthetic activity in chloroplasts (PubMed:19037728, PubMed:30409856). Associates with group II introns of the plastid transcripts trnG-UCC, trnV-UAC, petB, petD and ndhA to stabilize corresponding precursor RNAs (PubMed:30409856).
  Evidence for the pathway: experimental (PMID:30409856)

Pathway: CTP biosynthesis via de novo pathway (pyrimidine metabolism) in Arabidopsis thaliana (Mouse-ear cress).
